A biochemical reaction

Equation
Taxusin + [Reduced NADPH---hemoprotein reductase] + Oxygen <=> 7beta-Hydroxytaxusin + [Oxidized NADPH---hemoprotein reductase] + H2O

Compounds
H2O (C00001, H2O)
Oxygen (C00007, O2)
[Reduced NADPH---hemoprotein reductase] (C03024)
[Oxidized NADPH---hemoprotein reductase] (C03161)
Taxusin (C20152, C28H40O8)
7beta-Hydroxytaxusin (C20153, C28H40O9)

Substrate-product pairs
Taxusin / 7beta-Hydroxytaxusin (RC01218)

The reaction described above: taxusin,[reduced NADPH---hemoprotein reductase]:oxygen 7-oxidoreductase
KEGG reaction R09868

Enzymes
taxoid 7beta-hydroxylase (EC 1.14.14.182)
Transferred to (EC 1.14.13.147)

Cross-references
RHEA: 31978
